A tailoring enzyme of natural product biosynthesis.

Cofactors: FAD
Oxidizes the C-8 alcohol of convirensic acid into the aldehyde group of virensic acid.

Reaction 1: oxidation. Oxidation of the C-8 hydroxymethyl group to a formyl (aldehyde) group.
  Cc1cc(O)c(CO)c2c1C(=O)Oc1c(C)c(O)c(C(=O)O)c(C)c1O2 => Cc1cc(O)c(C=O)c2c1C(=O)Oc1c(C)c(O)c(C(=O)O)c(C)c1O2 (Oxidation of Convirensic acid to Virensic acid.)
  reaction SMARTS: [#8:1]=[#6:2]1-[#6:20]2:[#6:21](:[#6:23]:[#6:24](-[#8:25]):[#6:8](-[#6:9]-[#8]):[#6:7]:2-[#8:6]-[#6:5]2:[#6:10](:[#6:12](-[#6:17](=[#8:19])-[#8:18]):[#6:13](:[#6:15](-[#6:16]):[#6:4]:2-[#8:3]-1)-[#8:14])-[#6:11])-[#6:22]>>[#8:1]=[#6:2]1-[#6:20]2:[#6:21](:[#6:23]:[#6:24](-[#8:25]):[#6:8](-[#6:9]=[#8:1]):[#6:7]:2-[#8:6]-[#6:5]2:[#6:10](:[#6:12](-[#6:17](=[#8:19])-[#8:18]):[#6:13](:[#6:15](-[#6:16]):[#6:4]:2-[#8:3]-1)-[#8:14])-[#6:11])-[#6:22]
  EC 1.1.1.1
  evidence: Heterologous expression, Inference from genomic data and chemical structure, In vitro assay; doi:10.1111/nph.70731

References: doi:10.1111/nph.70731

The enzyme is Dsd6, FAD-linked oxidoreductase (Alcohol Oxidase) (MITE MITE0000313; genpept XRW97415.1).